A drug

Properties:
Formula: C7H15Cl2N2O2P. H2O
Exact mass: 278.0354
Mol weight: 279.10

Efficacy:
Antineoplastic, Alkylating agent, Immunosuppressant

Diseases:
Hodgkin's disease
Burkitt lymphoma
Multiple myeloma
Chronic lymphocytic leukemia
Acute myelogenous leukemia
Acute lymphoblastic (stem-cell) leukemia
Mycosis fungoides
Neuroblastoma
Adenocarcinoma of the ovary
Retinoblastoma
Carcinoma of the breast
Nephrotic syndrome

Targets:
DNA

Metabolism:
Enzyme: CYP2B6; CYP2A6, CYP2C8, CYP2C9, CYP3A4

Class:
Antineoplastic
DG01677  Alkylating agent
DG01678  Nitrogen mustard analog
DG01720  Isophosphoramide mustard analog
Metabolizing enzyme substrate
DG01638  CYP2A6 substrate
DG02919  CYP2B6 substrate
DG02918  CYP2C8 substrate
DG01642  CYP2C9 substrate
DG01633  CYP3A/CYP3A4 substrate
DG02913  CYP3A4 substrate

The drug described above: Cyclophosphamide (USP)
KEGG drug D00287
Also called: Cyclophosphamide hydrate (JP18); Cytoxan (TN); Neosar (TN)

Classification:
Anatomical Therapeutic Chemical (ATC) classification > L ANTINEOPLASTIC AND IMMUNOMODULATING AGENTS > L01 ANTINEOPLASTIC AGENTS > L01A ALKYLATING AGENTS > L01AA Nitrogen mustard analogues > L01AA01 Cyclophosphamide
USP drug classification > Antineoplastics > Alkylating Agents > Alkylating Agents, Other > Cyclophosphamide
Therapeutic category of drugs in Japan > 4  Agents affecting cellular function > 42  Antineoplastics > 421  Alkylating agents > 4211  Chlorethylamines
Drug groups > Antineoplastic > DG01677  Alkylating agent > DG01678  Nitrogen mustard analog > DG01720  Isophosphoramide mustard analog > DG00675  Cyclophosphamide
Drug groups > Metabolizing enzyme substrate > DG01638  CYP2A6 substrate > DG00675  Cyclophosphamide
Drug groups > Metabolizing enzyme substrate > DG02919  CYP2B6 substrate > DG00675  Cyclophosphamide
Drug groups > Metabolizing enzyme substrate > DG02918  CYP2C8 substrate > DG00675  Cyclophosphamide
Drug groups > Metabolizing enzyme substrate > DG01642  CYP2C9 substrate > DG00675  Cyclophosphamide
Drug groups > Metabolizing enzyme substrate > DG01633  CYP3A/CYP3A4 substrate > DG02913  CYP3A4 substrate > DG00675  Cyclophosphamide
Drugs listed in the Japanese Pharmacopoeia > Chemicals
Drug metabolizing enzymes and transporters [br08309.html] > Drug metabolizing enzymes

Comment:
Active form of prodrug: 4-Hydroxycyclophosphamide
Same as: C06933
Therapeutic category: 4211
ATC code: L01AA01
Chemical structure group: DG00675
Product (DG00675): D00287<JP/US>

Cross-references:
CAS: 6055-19-2
PubChem: 7847353
LigandBox: D00287
NIKKAJI: J237.741A
